Calcium Oxalate
Rattus norvegicus, Comparative Toxicogenomics Database, MeSH D002129

Calcium Oxalate results in decreased expression of protein:
- Cat, Ccl2, Cd44, Sod1, Spp1 (PMID 37454925)

Calcium Oxalate results in increased expression of protein:
- Cybb, Itpr1, Itpr2, Itpr3, Nox4 (PMID 37454925)

Interactions in context:
- 2-aminoethyl diphenylborinate inhibits the reaction [Calcium Oxalate results in decreased expression of CAT protein] (PMID 37454925)
- 2-aminoethyl diphenylborinate inhibits the reaction [Calcium Oxalate results in decreased expression of CCL2 protein] (PMID 37454925)
- Butyric Acid inhibits the reaction [[Ethylene Glycol co-treated with Calcium Oxalate] results in increased expression of CCL2 mRNA] (PMID 37414240)
- Butyric Acid inhibits the reaction [[Ethylene Glycol co-treated with Calcium Oxalate] results in increased expression of CCL2 protein] (PMID 37414240)
- [Ethylene Glycol co-treated with Calcium Oxalate] results in increased expression of CCL2 mRNA (PMID 37414240)
- [Ethylene Glycol co-treated with Calcium Oxalate] results in increased expression of CCL2 protein (PMID 37414240)
- 2-aminoethyl diphenylborinate inhibits the reaction [Calcium Oxalate results in decreased expression of CD44 protein] (PMID 37454925)
- Butyric Acid inhibits the reaction [[Ethylene Glycol co-treated with Calcium Oxalate] results in increased expression of CD44 mRNA] (PMID 37414240)
- Butyric Acid inhibits the reaction [[Ethylene Glycol co-treated with Calcium Oxalate] results in increased expression of CD44 protein] (PMID 37414240)
- [Ethylene Glycol co-treated with Calcium Oxalate] results in increased expression of CD44 mRNA (PMID 37414240)
- [Ethylene Glycol co-treated with Calcium Oxalate] results in increased expression of CD44 protein (PMID 37414240)
- 2-aminoethyl diphenylborinate inhibits the reaction [Calcium Oxalate results in increased expression of CYBB protein] (PMID 37454925)
- Butyric Acid inhibits the reaction [[Ethylene Glycol co-treated with Calcium Oxalate] results in increased expression of CYP2C9 mRNA] (PMID 37414240)
- [Ethylene Glycol co-treated with Calcium Oxalate] results in increased expression of CYP2C9 mRNA (PMID 37414240)
- Butyric Acid inhibits the reaction [[Ethylene Glycol co-treated with Calcium Oxalate] results in increased expression of HDAC1 mRNA] (PMID 37414240)
- [Ethylene Glycol co-treated with Calcium Oxalate] results in increased expression of HDAC1 mRNA (PMID 37414240)
- Butyric Acid inhibits the reaction [[Ethylene Glycol co-treated with Calcium Oxalate] results in increased expression of HDAC2 mRNA] (PMID 37414240)
- [Ethylene Glycol co-treated with Calcium Oxalate] results in increased expression of HDAC2 mRNA (PMID 37414240)
- Butyric Acid inhibits the reaction [[Ethylene Glycol co-treated with Calcium Oxalate] results in increased expression of HDAC3 mRNA] (PMID 37414240)
- [Ethylene Glycol co-treated with Calcium Oxalate] results in increased expression of HDAC3 mRNA (PMID 37414240)
- Butyric Acid inhibits the reaction [[Ethylene Glycol co-treated with Calcium Oxalate] results in increased expression of HDAC8 mRNA] (PMID 37414240)
- [Ethylene Glycol co-treated with Calcium Oxalate] results in increased expression of HDAC8 mRNA (PMID 37414240)
- Losartan inhibits the reaction [Calcium Oxalate results in increased expression of ITPR1 protein] (PMID 37454925)
- Losartan inhibits the reaction [Calcium Oxalate results in increased expression of ITPR2 protein] (PMID 37454925)
- 2-aminoethyl diphenylborinate inhibits the reaction [Calcium Oxalate results in increased expression of NOX4 protein] (PMID 37454925)
- 2-aminoethyl diphenylborinate inhibits the reaction [Calcium Oxalate results in decreased expression of SOD1 protein] (PMID 37454925)
- 2-aminoethyl diphenylborinate inhibits the reaction [Calcium Oxalate results in decreased expression of SPP1 protein] (PMID 37454925)
- Butyric Acid inhibits the reaction [[Ethylene Glycol co-treated with Calcium Oxalate] results in increased expression of SPP1 mRNA] (PMID 37414240)
- Butyric Acid inhibits the reaction [[Ethylene Glycol co-treated with Calcium Oxalate] results in increased expression of SPP1 protein] (PMID 37414240)
- [Ethylene Glycol co-treated with Calcium Oxalate] results in increased expression of SPP1 mRNA (PMID 37414240)
- [Ethylene Glycol co-treated with Calcium Oxalate] results in increased expression of SPP1 protein (PMID 37414240)

Effects on cell and tissue processes:
- Butyric Acid inhibits the reaction [[[Ethylene Glycol co-treated with Calcium Oxalate] results in increased nuclear fragmentation involved in apoptotic nuclear change] which results in increased apoptotic body], in Kidney (PMID 37414240)
- [[Ethylene Glycol co-treated with Calcium Oxalate] results in increased nuclear fragmentation involved in apoptotic nuclear change] which results in increased apoptotic body, in Kidney (PMID 37414240)
- Butyric Acid inhibits the reaction [[[Ethylene Glycol co-treated with Calcium Oxalate] affects creatinine metabolic process] which results in increased abundance of Creatinine], in Serum (PMID 37414240)
- [Ethylene Glycol co-treated with Calcium Oxalate] affects creatinine metabolic process, in Serum (PMID 37414240)
- [[Ethylene Glycol co-treated with Calcium Oxalate] affects creatinine metabolic process] which results in increased abundance of Creatinine, in Serum (PMID 37414240)
- Butyric Acid inhibits the reaction [[[Ethylene Glycol co-treated with Calcium Oxalate] results in increased detection of oxidative stress] which results in decreased superoxide dismutase activity], in Kidney (PMID 37414240)
- Butyric Acid inhibits the reaction [[[Ethylene Glycol co-treated with Calcium Oxalate] results in increased detection of oxidative stress] which results in increased abundance of Malondialdehyde], in Kidney (PMID 37414240)
- [Ethylene Glycol co-treated with Calcium Oxalate] results in increased detection of oxidative stress, in Kidney (PMID 37414240)
- [[Ethylene Glycol co-treated with Calcium Oxalate] results in increased detection of oxidative stress] which results in decreased superoxide dismutase activity, in Kidney (PMID 37414240)
- [[Ethylene Glycol co-treated with Calcium Oxalate] results in increased detection of oxidative stress] which results in increased abundance of Malondialdehyde, in Kidney (PMID 37414240)
- Butyric Acid inhibits the reaction [[Ethylene Glycol co-treated with Calcium Oxalate] results in increased DNA catabolic process, endonucleolytic], in Kidney (PMID 37414240)
- [Ethylene Glycol co-treated with Calcium Oxalate] results in increased DNA catabolic process, endonucleolytic, in Kidney (PMID 37414240)
- Calcium Oxalate results in increased inositol 1,4,5-trisphosphate-sensitive calcium-release channel activity, in Kidney Tubules, Proximal, Cell Line (PMID 37454925)
- Losartan inhibits the reaction [Calcium Oxalate results in increased inositol 1,4,5-trisphosphate-sensitive calcium-release channel activity], in Kidney Tubules, Proximal, Cell Line (PMID 37454925)
- [Ethylene Glycol co-treated with Calcium Oxalate] results in increased nuclear fragmentation involved in apoptotic nuclear change, in Kidney (PMID 37414240)
- [Ethylene Glycol affects oxalate metabolic process] which results in increased abundance of Calcium Oxalate, in Kidney (PMID 34468068)
- 2-aminoethyl diphenylborinate inhibits the reaction [Calcium Oxalate results in increased positive regulation of lipid catabolic process], in Kidney Tubules, Proximal, Cell Line (PMID 37454925)
- Calcium Oxalate results in increased positive regulation of lipid catabolic process, in Kidney Tubules, Proximal, Cell Line (PMID 37454925)
- 2-aminoethyl diphenylborinate inhibits the reaction [Calcium Oxalate results in increased positive regulation of reactive oxygen species biosynthetic process], in Kidney Tubules, Proximal, Cell Line (PMID 37454925)
- Calcium Oxalate results in increased positive regulation of reactive oxygen species biosynthetic process, in Kidney Tubules, Proximal, Cell Line (PMID 37454925)
- Calcium Oxalate results in increased positive regulation of release of sequestered calcium ion into cytosol, in Kidney Tubules, Proximal, Cell Line (PMID 37454925)
- Butyric Acid inhibits the reaction [[[Ethylene Glycol co-treated with Calcium Oxalate] affects reactive oxygen species metabolic process] which results in increased abundance of Reactive Oxygen Species], in Kidney (PMID 37414240)
- [Ethylene Glycol co-treated with Calcium Oxalate] affects reactive oxygen species metabolic process, in Kidney (PMID 37414240)
- [[Ethylene Glycol co-treated with Calcium Oxalate] affects reactive oxygen species metabolic process] which results in increased abundance of Reactive Oxygen Species, in Kidney (PMID 37414240)
